Type: protein
Organism: Homo sapiens

Curated causal relations that act on it:
BICDL1 (BICD family-like cargo adapter 1) up-regulates the activity of [this protein] by binding.
  Evidence (PMID 20360680; in vitro): BICDR-1 interacts with the dynein/dynactin motor complex. In young neurons, BICDR-1 accumulates Rab6 secretory vesicles around the centrosome, restricts anterograde secretory transport and inhibits neuritogenesis. Later during development, BICDR-1 expression is strongly reduced, which permits anterograde secretory transport required for neurite outgrowth. These results indicate an important role for BICDR-1 as temporal regulator of secretory trafficking during the early phase of neuronal differentiation. These results show that BICDR-1 regulates recruitment and/or activity of the anterograde kinesin motor [this protein] on Rab6 secretory carriers.

CSNK2A1 (Casein kinase II subunit alpha) acts, with unknown effect, on [this protein] by phosphorylation at Ser1092 (PRMRRQRsAPDLKES).
  Evidence (PMID 10559254; in vitro): Serine 1092 was a substrate for the protein kinase casein kinase II in vitro, and inhibition of casein kinase II in cells diminished the association of [this protein] with 14-3-3gamma. Our data thus suggest that [this protein] can form dimers and is associated with proteins of the 14-3-3 family.

CSNK2A2 (Casein kinase II subunit alpha') acts, with unknown effect, on [this protein] by phosphorylation at Ser1092 (PRMRRQRsAPDLKES).
  Evidence (PMID 10559254; in vitro): Serine 1092 was a substrate for the protein kinase casein kinase II in vitro, and inhibition of casein kinase II in cells diminished the association of [this protein] with 14-3-3gamma. Our data thus suggest that [this protein] can form dimers and is associated with proteins of the 14-3-3 family.

Regulated entity: KIF1C
Identifier: O43896
Protein name: Kinesin-like protein KIF1C